Ceramidepentasaccharide + GDP-L-fucose <=> Type A glycolipid + GDP
KEGG reaction R05106

Equation:
Ceramidepentasaccharide + GDP-L-fucose <=> Type A glycolipid + GDP

Compounds:
GDP (C00035, C10H15N5O11P2)
GDP-L-fucose (C00325, C16H25N5O15P2)
Ceramidepentasaccharide (C06129)
Type A glycolipid (C06132, C59H102N3O32R)
